Function and mechanisms of MBZ in CML cells
Mebendazole effectively overcomes imatinib resistance by dual-targeting BCR/ABL oncoprotein and β-tubulin in chronic myeloid leukemia cells. Li Yang, et al. Korean J Physiol Pharmacol. 2025 Jan 1;29(1). PMC11694007, F7

The anticancer effect of MBZ is mediated by at least two processes: one involving downregulated p-BCR/ABL and its downstream signaling pathways, and the other involving disrupted microtubule dynamics. This molecule downregulates p-BCR/ABL, p-STAT5 and MAPK signalling pathway, thereby inhibiting the growth of CML cells. MBZ blocks microtubule polymerization, results in cell cycle arrest at mitosis and triggers mitotic catastrophe event, which induces apoptosis in CML cells. In addition, MBZ triggers substantial DNA damage by delaying repair processing, leading to enhanced genomic instability and mitotic catastrophe. MBZ, mebendazole; CML, chronic myeloid leukemia; ATM, ataxia-telangiectasia mutated; DNA-PKcs, DNA-dependent protein kinase

Candidate Homo sapiens genes, from OCR of the figure and alias matching: ABL1, MTTP, DSP-AS1, ABL2, BCR, RN7SL263P, KRAS, HRAS, NRAS, STAT5A, STAT5B, WARS1, ZHX2, ARAF, BRAF, RAF1, MAP2K7, MAP2K1, MAP2K2, EPHB2, MAPK1, MAPK3, ATM, PRKDC
